MNXR118969: reaction in the MetaNetX namespace

Reaction: D-talopyranose = aldehydo-D-talose
Mass and charge balanced.

The same reaction in each source database:
- MetaCyc RXN-14849: D-talopyranose <=> aldehydo-D-talose
- ModelSEED rxn43946: D-Talose = aldehydo-D-talose
